Exopolysaccharide biosynthesis in Haemophilus influenzae (strain ATCC 51907 / DSM 11121 / KW20 / Rd)

Class: Glycan metabolism

Member: Uncharacterized sugar transferase HI_0872, gene HI_0872, UniProt Q57491, EC 2.-.-.-
  Location: Cell membrane; Multi-pass membrane protein
  Function: May function as a sugar transferase.
